Caption: Asteraceae sesquiterpene lactone biosynthetic pathway. GAS, germacrene A synthase; COS, costunolide synthase
Paper: Amorpha-4,11-diene synthase: a key enzyme in artemisinin biosynthesis and engineering. Jin Quan Huang, et al. aBIOTECH. 2021 Sep;2(3):276-288. PMC9590458, F3
Pathway figure: Amorpha-4,11-diene synthase: a key enzyme in artemisinin biosynthesis and engineering
